Pyrethrins
Mus musculus, Comparative Toxicogenomics Database, MeSH D011722

Pyrethrins results in increased expression of:
- Mir152, MIR194, Mir196a-2, Mir196b, Mir450b, Mir6944 (PMID 35276145)

Pyrethrins results in decreased expression of:
- Mir145a, Mir200c, Mir3099, Mir744 (PMID 35276145)

Interactions in context:
- Pyrethrins inhibits the reaction [Potassium results in increased expression of BDNF mRNA] (PMID 15527870)
- Pyrethrins inhibits the reaction [Potassium results in increased expression of FOS mRNA] (PMID 15527870)
- Pyrethrins binds to and results in increased activity of NR1I2 protein (PMID 21115097)
- Pyrethrins binds to and results in increased activity of PPARA protein (PMID 17084873)

Effects on cell and tissue processes:
- Pyrethrins results in increased negative regulation of estradiol secretion, in Serum (PMID 35276145)
- Pyrethrins results in increased positive regulation of anti-Mullerian hormone signaling pathway, in Serum (PMID 35276145)
- Pyrethrins results in increased positive regulation of apoptotic process, in Ovary (PMID 35276145)
- Pyrethrins results in increased positive regulation of follicle-stimulating hormone secretion, in Serum (PMID 35276145)
